MNXR96534: CDIPTr 18 0 18 1

Reaction: CMP + Pail hs 18 0 18 1 = myo-inositol + Cdpdag hs 18 0 18 1
Not balanced or not checked.
Compounds:
- CMP (MNXM1103302; chebi:60377), C9H12N3O8P, charge -2, SMILES NC1=NC(=O)N([C@@H]2O[C@H](COP(=O)([O-])[O-])[C@@H](O)[C@H]2O)C=C1
- Pail hs 18 0 18 1 (MNXM147538; biggM:pail_hs_18_0_18_1)
- myo-inositol (MNXM1105941; chebi:17268), C6H12O6, charge 0, SMILES O[C@H]1[C@H](O)[C@@H](O)[C@H](O)[C@@H](O)[C@H]1O
- Cdpdag hs 18 0 18 1 (MNXM148146; biggM:cdpdag_hs_18_0_18_1)

The same reaction in each source database:
- BiGG CDIPTr_18_0_18_1 (CDIPTr 18 0 18 1): CMP C9H12N3O8P + H+ + Pail hs 18 0 18 1[c] = Myo-Inositol + Cdpdag hs 18 0 18 1[c]
